Organism: Geobacter sp. (strain M21)

Sub-pathway: protein N(6)-(lipoyl)lysine from octanoyl-[acyl-carrier-protein]
Step 1 of 2: Octanoyltransferase, gene lipB (GM21_0719), UniProt C6E0V3, EC 2.3.1.181
  octanoyl-[ACP] + L-lysyl-[protein] = N(6)-octanoyl-L-lysyl-[protein] + holo-[ACP] + H(+) [RHEA:17665]
  Location: Cytoplasm
  Function: Catalyzes the transfer of endogenously produced octanoic acid from octanoyl-acyl-carrier-protein onto the lipoyl domains of lipoate-dependent enzymes. Lipoyl-ACP can also act as a substrate although octanoyl-ACP is likely to be the physiological substrate.
  Evidence for the pathway: by sequence model
Step 2 of 2: Lipoyl synthase, gene lipA (GM21_0399), UniProt C6DYX9, EC 2.8.1.8
  [[Fe-S] cluster scaffold protein carrying a second [4Fe-4S](2+) cluster] + N(6)-octanoyl-L-lysyl-[protein] + 2 oxidized [2Fe-2S]-[ferredoxin] + 2 S-adenosyl-L-methionine + 4 H(+) = [[Fe-S] cluster scaffold protein] + N(6)-[(R)-dihydrolipoyl]-L-lysyl-[protein] + 4 Fe(3+) + 2 hydrogen sulfide + 2 5'-deoxyadenosine + 2 L-methionine + 2 reduced [2Fe-2S]-[ferredoxin] [RHEA:16585]
  Cofactors: [4Fe-4S] cluster
  Location: Cytoplasm
  Evidence for the pathway: by sequence model

Pathway: protein lipoylation via endogenous pathway (protein modification) in Geobacter sp. (strain M21).
